Reaction: 3 Hydroxynonanoyl CoA + NAD(+) = 3 Oxononanoyl CoA + NADH
Not balanced or not checked.
Compounds:
- 3 Hydroxynonanoyl CoA (MNXM1091809; biggM:3hnonacoa)
- NAD(+) (MNXM8; chebi:57540), C21H26N7O14P2, charge -1, SMILES NC(=O)C1=CC=C[N+]([C@@H]2O[C@H](COP(=O)([O-])OP(=O)([O-])OC[C@H]3O[C@@H](N4C=NC5=C4N=CN=C5N)[C@H](O)[C@@H]3O)[C@@H](O)[C@H]2O)=C1
- 3 Oxononanoyl CoA (MNXM1091893; biggM:3ononacoa)
- NADH (MNXM10; chebi:57945), C21H27N7O14P2, charge -2, SMILES NC(=O)C1=CN([C@@H]2O[C@H](COP(=O)([O-])OP(=O)([O-])OC[C@H]3O[C@@H](N4C=NC5=C4N=CN=C5N)[C@H](O)[C@@H]3O)[C@@H](O)[C@H]2O)C=CC1

The same reaction in each source database:
- BiGG: H+ + Nicotinamide adenine dinucleotide - reduced + 3 Oxononanoyl CoA = Nicotinamide adenine dinucleotide + 3 Hydroxynonanoyl CoA

Names: 3 hydroxyacyl CoA dehydrogenase 3 oxononaryl CoA

Source identifiers: BiGG HACD11i
MetaNetX MNXR158004
